Possible Homo sapiens genes, matched automatically to the figure's text: PKM

Caption: PKM2 is allosterically regulated by products of glucose derived glycolytic intermediates. (A) Reactive oxygen species (ROS) inhibit the activity of PKM2 via oxidation of Cys 358. Pentose phosphate pathway (PPP) derived NAPDH represses reactive oxygen species (ROS) through the reduction of glutathione. Ribose derived from the PPP contributes to the formation of the PKM2 activator SAICAR (succinylaminoimidazolecarboxamide ribose-5′-phosphate), a purine synthesis intermediate. (B) The glycolytic intermediate fructose 1,6-bisphosphate is a strong activator of PKM2. Serine can feedback to activate PKM2. Serine can also be converted to glycine, which contributes to the formation of PKM2 activator SAICAR.
Paper: Stress eating and tuning out: Cancer cells re-wire metabolism to counter stress. Zachary E. Stine, et al. Crit Rev Biochem Mol Biol. ;48(6):609-619. PMC4063414, Figure 2
Pathway figure: PKM2 is allosterically regulated by products of glucose derived glycolytic intermediates
